Reaction: 3-hydroxydodecanoyl-acp = trans-Dodec-2-enoyl-[acp] + H2O
Not balanced or not checked.

The same reaction in each source database:
- ModelSEED: 3-hydroxydodecanoyl-acp = H2O + (2E)-Dodecenoyl-[acp]

Names: 3-hydroxyacyl-[acyl-carrier-protein] dehydrase; 3-hydroxyacyl-thioester dehydratase; FAS1_5_1; HTD2_5

Source identifiers: ModelSEED rxn12932, ModelSEED rxn30138
MetaNetX MNXR137217
